hydron
Type: chemical
Organism: Homo sapiens
Identifier: CHEBI:15378

Targets:
hydron (chemical) up-regulates the activity of ATP synthase (complex) by chemical modification. PMID 31115493